GNAI2: innate immunity interactions
Curated in InnateDB. Organism: Homo sapiens.

RNF2 (RING1B) physically associates with GNAI2 (physical association). coimmunoprecipitation, epithelial cell, prostate gland, PMID 24457600